EC 3.1.1.32: phospholipase A1 (BRENDA) (part 1 of 7)
Reaction: phosphatidylcholine + H2O = 2-acylglycerophosphocholine + a carboxylate
Class: Hydrolases > Acting on ester bonds > Carboxylic-ester hydrolases
Synonyms: More, Pla, hepatic lipase, PPL, LPC, Allergen Dol m 1.01, Allergen Dol m 1.02, OM PLA, OMPLA, Phosphatidylcholine 1-acylhydrolase, PLA1, phosphatidic acid-preferring phospholipase A1, PA-PLA1, outer membrane phospholipase A, phospholipase A1, phosphatidic acid-selective phospholipase A, mPA-PLA1beta, Plase A1, phosphatidic acid-specific phospholipase A1, membrane-associated phosphatidic acid-selective phospholipase A1, mPA-PLA1, DAD1, AtLCAT3, endothelial lipase, pancreatic lipase-related protein 2, PLA A1, PLA1A, mPA-PLA1alpha, PLA1S, PLRP2, lipase H, lacrimal lipase, phosphatidate 1-acylhydorolase, phospholipase A1beta, LIPI, pancreatic lipase-associated protein 2, LipH, Ves v 1, phospholipase A1gamma, PLA1gamma, phospholipase A1/2, H-Rev107, PLA1/2, RP534 protein, RP534 PLA, phospholipase A1 alpha, phospholipase beta, PLA 1, IPLA-1, intracellular phospholipase A1, PA-PLA1/DDHD1, phosphatidic acid-preferring phospholipase A1/DDHD1, VipD, Rab5-activated phospholipase A1, phosphatidic acid phospholipase A1, PAPLA1, vespapase, Ves a 1, VesTS1, BveA, Yor022c, DDL1, DDHD1
KEGG pathways: Biosynthesis of secondary metabolites; Glycerophospholipid metabolism; alpha-Linolenic acid metabolism
BRENDA pathways: lipid metabolism
MetaCyc pathways: anandamide biosynthesis I; phosphatidylcholine acyl editing; phospholipases

Protein:
- Rattus norvegicus, Tetrahymena pyriformis, Tetrahymena pyriformis NT-1, Mus musculus, Manduca sexta, Corticium centrifugum, Bacillus subtilis, Bacillus subtilis 168, Mycolicibacterium phlei, Bos taurus, Cavia porcellus, Escherichia coli, Homo sapiens, Sus scrofa, Ureaplasma urealyticum, Tetrahymena thermophila, Serratia sp., Katsuwonus pelamis, Mesocricetus auratus, Aspergillus oryzae, Trichomonas vaginalis, Meleagris gallopavo, Bombyx mori, Drosophila melanogaster, Fusarium oxysporum, Thermomyces lanuginosus, Fusarium venenatum, Giardia intestinalis, Giardia intestinalis IMSS 0989, Trypanosoma cruzi, Vespula vulgaris, Rickettsia prowazekii, Caenorhabditis elegans, Gallus gallus, Legionella pneumophila, Trichoderma atroviride, Trichoderma atroviride ZB-ZH292, Saccharomyces cerevisiae, Saccharomyces cerevisiae BY4741, Aspergillus oryzae NiaD300, Serratia sp. MK1, Bacillus inaquosorum [Nalbone 1986, Arai 1986, Flesch 1985, Nieder 1983, Hostetler 1982, Ueda 1993a, Waite 1981, Uehara 1979, Krag 1975, Woelk 1974, Nishijima 1974, Van den Bosch 1974, Woelk 1973, Withers-Martinez 1996, Scandella 1971, Badiani 1995, Bellini 1993, Badiani 1992, Sekharam 1991, Hostetler 1991, Schmidt 1990, deSilva 1999, Ueda 1993b, Scagnelli 1991, Higgs 1996]
- further papers [Pete 1995, Guberman 1999, Song 1999, Pete 1994, Hostetler 1990, Uchiyama 1999, Hirano 1997, Cao 1987, Lin 2000, Hirano 2000, Kingma 2002, Miyazawa 2003, Shiba 2001, Nakajima 2002, Snijder 2001, Piret 2005, Vargas-Villarreal 2005, Douard 2004, Nassogne 2004, Chen 2007, Aoki 2007, Kim 2007, Lilbaek 2007, Vargas-Villarreal 2007, Belaunzaran 2007]
- further papers [Qiu 2009, Shiu 2008, Eydoux 2008, Badellino 2008, Keller 2008, Foell 2008, Mawatari 2009, Seismann 2010, Morikawa 2009, Uyama 2009, Housley 2011, Bolen 2011, Imae 2010, Hesse 2012, Aloulou 2014, Zhao 2014, Baba 2014, Gaspar 2014, Beig-Mohammadi 2018, Goni 2018, Urafuji 2016, Hama 2015, Morisada 2018, Lim 2016, Lim 2015]
- further papers [Bang 2016, Xin 2017, El Alaoui 2016, Li 2016, Kaur 2017]
- 4 isoforms, Ves a 1.01-1.04; Vespa affinis [Sukprasert 2013]
- Linnaeus; Katsuwonus pelamis [Satouchi 1994]
- Plase A1 may play a role in the pathogenesis of Chagas' disease; Trypanosoma cruzi [Wainszelbaum 2001]
- acid phospholipase activity; Homo sapiens [L๖ffler 1987]
- and strain 579; Prevotella melaninogenica, Prevotella melaninogenica 576 [Bulkacz 1981]
- black-bellied hornet; Vespa basalis [Chou 2008]
- genes Vesv1 and Vesv5; Vespula vulgaris [Borodina 2011]
- hornet; Dolichovespula maculata [Aoki 2007]
- isolate HFKI0020; Pseudomonas sp. [Nishihara 2008]
- one isoenzyme in kidney; Rattus norvegicus [Hostetler 1986]
- screen for PLA1 hypersecretory mutants; Tetrahymena thermophila [Hartmann 2000]
- several isozymes; Cavia porcellus, Homo sapiens, Mus musculus, Rattus norvegicus [Aoki 2007]
- skipjack tuna; Katsuwonus pelamis [Hiratsuka 2008]
- two cationic phospholipase A1 activities; Cavia porcellus [Fauvel 1984a, Fauvel 1984b]
- two cationic phospholipase A1 activities: Ia and Ib; Cavia porcellus [Fauvel 1981]
- A2VBC4 (precursor; a social wasp); Polybia paulista [Santos 2007]
- A9X3M0; Serratia sp. xJF1 [Fu 2008]
- BMEII0681 (Q8YC51); Brucella melitensis bv. 1, Brucella melitensis bv. 1 ATCC 23456 [Kerrinnes 2015]
- DAD1 (Q948R1); Arabidopsis thaliana [Ishiguro 2001]
- LCAT3 (Q93V61) (expression in Saccharomyces cerevisiae); Arabidopsis thaliana [Noiriel 2004]
- LIPH (Q8WWY8); Homo sapiens [Sonoda 2002]
- LIPI (Q6XZB0); Homo sapiens [Hiramatsu 2003]
- P0DPT0 (P0DPT0: isoform VesT1.02); Vespa tropica [Rungsa 2018]
- PAPLA1 (M9MRD9), PAPLA1 (Q9VLS7), PAPLA1 (X2JDJ3) (PAPLA1 (M9MRD9): isozyme b; gene CG8552 or papla1; PAPLA1 (Q9VLS7): isozyme a; gene CG8552 or papla1; PAPLA1 (X2JDJ3): isozyme D; gene CG8552 or papla1); Drosophila melanogaster [Kunduri 2014]
- PLA1 (A5YW95); Capsicum annuum [Seo 2008]
- PLA1 (H2EIY3) (strains Cvd and RA (lethal) and K98 (non-lethal)); Trypanosoma cruzi [Belaunzaran 2013]
- PLA1 (K0J3J2); Streptomyces albidoflavus, Streptomyces albidoflavus NA297 [Murayama 2013]
- PLA1 (K0J3J2) (isolated from Japanese soil, gene pla); Streptomyces albidoflavus, Streptomyces albidoflavus NA297 [Sugimori 2012]
- PLA1 (Q6KBS7) (from BALB/c mouse bloodstream); Trypanosoma brucei, Trypanosoma brucei 427 [Richmond 2007]
- PLA1A (Q53H76); Homo sapiens [Iida 2015]
- plaA (Q9X9D8); Serratia sp. [Song 2000, Song 2002]
- Plaat3 (P53817); Rattus norvegicus [Uyama 2009]
- Q6Q252 (enzyme precursor); Polistes dominula [Moawad 2005]

References:
[Fauvel 1984a] Fauvel, J.; Chap, H.; Roques, V.; Douste-Blazy, L. Substrate specificity of two cationic lipases with high phospholipase A1 activity purified from guinea pig pancreas. II. Studies on glycerophospholipids (1984), Biochim. Biophys. Acta, 792, 72-78.
[Fauvel 1981] Fauvel, J.; Bonnefis, M.J.; Sarda, L.; Chap, H.; Thouvenot, J.P.; Douste-Blazy, L. Purification of two lipases with high phospholipase A1 activity from guinea-pig pancreas (1981), Biochim. Biophys. Acta, 663, 446-456.
[L๖ffler 1987] L๖ffler, B.M.; Kunze, H. Fractionation, biochemical characterization and lysosomal phospholipases of human liver (1987), FEBS Lett., 216, 51-56.
[Hostetler 1986] Hostetler, K.Y.; Gardner, M.F.; Giordano, J.R. Purification of lysosomal phospholipase A and demonstration of proteins that inhibit phospholipase A in a lysosomal fraction from rat kidney cortex (1986), Biochemistry, 25, 6456-6461.
[Nalbone 1986] Nalbone, G.; Hostetler, K.Y.; Leonardi, J.; Trotz, M.; Lafont, H. Partial characterization of rat heart cytosolic phospholipase A1 and demonstration of essential sulfhydryl groups (1986), Biochim. Biophys. Acta, 877, 88-95.
[Arai 1986] Arai, H.; Inoue, K.; Nishikawa, K.; Banno, Y.; Nozawa, Y.; Nojima, S. Properties of acid phospholipases in lysosome and extracellular medium of Tetrahymena pyriformis (1986), J. Biochem., 99, 125-133.
[Flesch 1985] Flesch, I.; Schmidt, B.; Ferber, E. Acylchain specificity and kinetic properties of phospholipase A1 and A2 of bone marrow-derived macrophages (1985), Z. Naturforsch. C, 40, 356-363.
[Nieder 1983] Nieder, M.; Law, J.H. A phospholipase A1 from the hemolymph of the tobacco hornworm, Manduca sexta (1983), J. Biol. Chem., 258, 4304-4310.
[Hostetler 1982] Hostetler, K.Y.; Yazaki, P.J.; van den Bosch, H. Purification of lysosomal phospholipase A. Evidence for multiple isoenzymes in rat liver (1982), J. Biol. Chem., 257, 13367-13373.
[Satouchi 1994] Satouchi, K.; Sakaguchi, M.; Shirakawa, M.; Hirano, K.; Tanaka, T. Lysophosphatidylcholine from white muscle of bonito Euthynnus pelamis (Linnaeus): involvement of phospholipase A activity for its production (1994), Biochim. Biophys. Acta, 1214, 303-308.
[Ueda 1993a] Ueda, H.; Kabayshi, T.; Kishimoto, M.; Tsutsumi, T.; Okuyama, H. A possible pathway of phosphoinositide metabolism through EDTA-insensitive phospholipase A1 followed by lysophosphoinositide-specific phospholipase C in rat brain (1993), J. Neurochem., 61, 1874-1881.
[Waite 1981] Waite, M.; Rao, R.H.; Griffin, H.; Franson, R.; Miller, C.; Sisson, P.; Frye, J. Phospholipases A1 from lysosomes and plasma membranes of rat liver (1981), Methods Enzymol., 71, 674-689.
[Bulkacz 1981] Bulkacz, J.; Erbland, J.F.; MacGregor, J. Phospholipase A activity in supernatants from cultures of Bacteroides melaninogenicus (1981), Biochim. Biophys. Acta, 664, 148-155.
[Uehara 1979] Uehara, S.; Hasegawa, K.; Iwai, K. Purification and properties of phospholipase A1 produced by Corticium centrifugum (1979), Agric. Biol. Chem., 43, 517-525.
[Krag 1975] Krag, S.S.; Lennarz, W.J. Purification and characterization of an inhibitor of phospholipase A1 in Bacillus subtilis (1975), J. Biol. Chem., 250, 2813-2822.
[Woelk 1974] Woelk, H.; Peiler-Ichikawa, K.; Binaglia, L.; Goracci, G.; Porcellati, G. Distribution and properties of phospholipases A1 and A2 in synaptosomes and subsynaptosomal fractions of rat brain (1974), Hoppe-Seyler's Z. Physiol. Chem., 355, 1535-1542.
[Nishijima 1974] Nishijima, M.; Akamatsu, Y.; Nojima, S. Purification and properties of a membrane-bound phospholipase A1 from Mycobacterium phlei (1974), J. Biol. Chem., 249, 5658-5667.
[Van den Bosch 1974] Van den Bosch, H.; Aarsman, A.J.; Van Deenen, L.L.M. Isolation and properties of a phospholipase A1 activity from beef pancreas (1974), Biochim. Biophys. Acta, 348, 197-209.
[Woelk 1973] Woelk, H.; Porcellati, G. Subcellular distribution and kinetic properties of rat brain phospholipases A1 and A2 (1973), Hoppe-Seyler's Z. Physiol. Chem., 354, 90-100.
[Withers-Martinez 1996] Withers-Martinez, C.; Carriere, F.; Bourgeois, D.; Cambillau, C. A pancreatic lipase with a phospholipase A1 activity: crystal structure of a chimeric pancreatic lipase-related protein 2 from guinea pig (1996), Structure, 4, 1363-1374.
[Scandella 1971] Scandella, C.J.; Kornberg, A. A membrane-bound phospholipase A1 purified from Escherichia coli (1971), Biochemistry, 10, 4447-4456.
[Badiani 1995] Badiani, K.; Arthur, G. Evidence for receptor and G-protein regulation of a phosphatidylethanolamine-hydrolysing phospholipase A1 in guinea-pig heart microsomes: stimulation of phospholipase A1 activity by DL-isoprenaline and guanine nucleotides (1995), Biochem. J., 312, 805-809.
[Bellini 1993] Bellini, F.; Bruni, A. Role of a serum phospholipase A1 in the phosphati dylserine-induced T cell inhibition (1993), FEBS Lett., 316, 1-4.
[Badiani 1992] Badiani, K.; Lu, X.; Arthur, G. Evidence for the regulation of guinea-pig heart microsomal phosphatidylcholine-hydrolysing phospholipase A1 by guanosine 5'-[gamma-thio]triphosphate (1992), Biochem. J., 288, 965-968.
[Sekharam 1991] Sekharam, K.M.; Patel, J.M.; Block, E.R. Plasma membrane-specific phospholipase A1 activation by nitrogen dioxide in pulmonary artery endothelial cells (1991), Toxicol. Appl. Pharmacol., 107, 545-554.
[Hostetler 1991] Hostetler, K.Y.; Gardner, M.F. Purification of rat kidney lysosomal phospholipase A1 (1991), Methods Enzymol., 197, 325-330.
[Schmidt 1990] Schmidt, M.; L๖ffler, B.M.; Kunze, H. Protease inhibitors reduce lysosomal acid phospholipase A1 activity in cultured rat hepatocates (1990), Biochem. Int., 20, 337-342.
[deSilva 1999] deSilva, N.S.; Quinn, P.A. Characterization of phospholipase A1, A2, C activity in Ureaplasma urealyticum membranes (1999), Mol. Cell. Biochem., 201, 159-167.
[Ueda 1993b] Ueda, H.; Kobayashi, T.; Kishimoto, M.; Tsusumi, T.; Watanabe, S.; Okuyama, H. The presence of Ca2+-independent phospholipase A1 highly specific for phosphatidylinositol in bovine brain (1993), Biochem. Biophys. Res. Commun., 195, 1272-1279.
[Scagnelli 1991] Scagnelli, G.P.; Cooper, P.S.; VandenBroek, J.M.; Berman, W.F.; Schwartz, C.C. Plasma 1-palmitoyl-2-linoleoyl phosphatidylcholine. Evidence for extensive phospholipase A1 hydrolysis and hepatic metabolism of the product (1991), J. Biol. Chem., 266, 18002-18011.
[Higgs 1996] Higgs, H.N.; Glomset, J.A. Purification and properties of a phosphatidic acid-preferring phospholipase A1 from bovine testis (1996), J. Biol. Chem., 271, 10874-10883.
[Pete 1995] Pete, M.J.; Exton, J.H. Phospholipid interactions affect substrate hydrolysis by bovine brain phospholipase A1 (1995), Biochim. Biophys. Acta, 1256, 367-373.
[Guberman 1999] Guberman, A.; Hartmann, M.; Tiedtke, A.; Florin-Christensen, J.; Florin-Christensien, M. A method for the preparation of Tetrahymena thermophila phospholipase A1 suitable for large-scale production (1999), J. Appl. Microbiol., 86, 226-230.
[Song 1999] Song, J.K.; Kim, M.K.; Rhee, J.S. Cloning and expression of the gene encoding phospholipase A1 from Serratia sp. MK1 in Escherichia coli (1999), J. Biotechnol., 72, 103-114.
[Pete 1994] Pete, M.J.; Ross, A.H.; Exton, J.H. Purification and properties of phospholipase A1 from bovine brain (1994), J. Biol. Chem., 269, 19494-19500.
[Hostetler 1990] Hostetler, K.Y.; Jellison, E.J. Inhibition of kidney lysosomal phospholipase A1 by aminoglycosides is a novel variant of substrate depletion inhibition (1990), J. Pharmacol. Exp. Ther., 254, 188-191.
[Uchiyama 1999] Uchiyama, S.I.; Miyazaki, Y.; Amakasu, Y.; Kuwata, H.; Nakatani, Y.; Atsumi, G.I.; Murakami, M.; Kudo, I. Characterization of heparin low-affinity phospholipase A1 present in brain and testicular tissue (1999), J. Biochem., 125, 1001-1010.
[Hirano 1997] Hirano, K.; Tanaka, A.; Yoshizumi, K.; Tanaka, T.; Satouchi, K. Properties of phospholipase A1/transacylase in the white muscle of bonito Euthynnus pelamis (Linnaeus) (1997), J. Biochem., 122, 1160-1166.
[Fauvel 1984b] Fauvel, J.; Chap, H.; Roques, V.; Sarda, L.; Douste-Blazy, L. Substrate specificity of two cationic lipases with high phospholipase A1 activity purified from guinea pig pancreas (1984), Biochim. Biophys. Acta, 792, 65-71.
[Cao 1987] Cao, Y.Z.; Tam, S.W.; Arthur, G.; Chen, H.; Choy, P.C. The purification and characterization of a phospholipase A in hamster heart cytosol for the hydrolysis of phosphatidylcholine (1987), J. Biol. Chem., 262, 16927-16935.
[Song 2000] Song, J.K.; Rhee, J.S. Simultaneous enhancement of thermostability and catalytic activity of phospholipase A1 by evolutionary molecular engineering (2000), Appl. Environ. Microbiol., 66, 890-894.
[Song 2002] Song, J.K.; Chung, B.; Oh, Y.H.; Rhee, J.S. Construction of DNA-shuffled and incrementally truncated libraries by a mutagenic and unidirectional reassembly method: changing from a substrate specificity of phospholipase to that of lipase (2002), Appl. Environ. Microbiol., 68, 6146-6151.
[Hartmann 2000] Hartmann, M.; Guberman, A.; Florin-Christensen, M.; Tiedtke, A. Screening for and characterization of phospholipase A1 hypersecretory mutants of Tetrahymena thermophila (2000), Appl. Microbiol. Biotechnol., 54, 390-396.
[Wainszelbaum 2001] Wainszelbaum, M.; Isola, E.; Wilkowsky, S.; Cannata, J.J.B.; Florin-Christensen, J.; Florin-Christensen, M. Lysosomal phospholipase A1 in Trypanosoma cruzi: an enzyme with a possible role in the pathogenesis of Chagas' disease (2001), Biochem. J., 355, 765-770.
[Lin 2000] Lin, Q.; Higgs, H.N.; Glomset, J.A. Membrane lipids have multiple effects on interfacial catalysis by a phosphatidic acid-preferring phospholipase A1 from bovine testis (2000), Biochemistry, 39, 9335-9344.
[Hirano 2000] Hirano, K.; Okada, E.; Tanaka, T.; Satouchi, K. Purification and regiospecificity of multiple enzyme activities of phospholipase A1 from bonito muscle (2000), Biochim. Biophys. Acta, 1483, 325-333.
[Kingma 2002] Kingma, R.L.; Snijder, H.J.; Dijkstra, B.W.; Dekker, N.; Egmond, M.R. Functional importance of calcium binding sites in outer membrane phospholipase A (2002), Biochim. Biophys. Acta, 1561, 230-237.
[Miyazawa 2003] Miyazawa, D.; Ikemoto, A.; Fujii, Y.; Okuyama, H. Partial purification and characterization of phosphatidic acid-specific phospholipase A1 in porcine platelet membranes (2003), Biochim. Biophys. Acta, 1631, 17-25.
[Shiba 2001] Shiba, Y.; Ono, C.; Fukui, F.; Watanabe, I.; Serizawa, N.; Gomi, K.; Yoshikawa, H. High-level secretory production of phospholipase A1 by Saccharomyces cerevisiae and Aspergillus oryzae (2001), Biosci. Biotechnol. Biochem., 65, 94-101.
[Nakajima 2002] Nakajima, K.; Sonoda, H.; Mizoguchi, T.; Aoki, J.; Arai, H.; Nagahama, M.; Tagaya, M.; Tani, K. A novel phospholipase A1 with sequence homology to a mammalian Sec23p-interacting protein, p125 (2002), J. Biol. Chem., 277, 11329-11335.
[Sonoda 2002] Sonoda, H.; Aoki, J.; Hiramatsu, T.; Ishida, M.; Bandoh, K.; Nagai, Y.; Taguchi, R.; Inoue, K.; Arai, H. A novel phosphatidic acid-selective phospholipase A1 that produces lysophosphatidic acid (2002), J. Biol. Chem., 277, 34254-34263.
[Hiramatsu 2003] Hiramatsu, T.; Sonoda, H.; Takanezawa, Y.; Morikawa, R.; Ishida, M.; Kasahara, K.; Sanai, Y.; Taguchi, R.; Aoki, J.; Arai, H. Biochemical and molecular characterization of two phosphatidic acid-selective phospholipase A1s, mPA-PLA1alpha and mPA-PLA1beta (2003), J. Biol. Chem., 278, 49438-49447.
[Ishiguro 2001] Ishiguro, S.; Kawai-Oda, A.; Ueda, J.; Nishida, I.; Okada, K. The DEFECTIVE IN ANTHER DEHISCIENCE gene encodes a novel phospholipase A1 catalyzing the initial step of jasmonic acid biosynthesis, which synchronizes pollen maturation, anther dehiscence, and flower opening in Arabidopsis (2001), Plant Cell, 13, 2191-2209.
[Snijder 2001] Snijder, H.J.; Van Eerde, J.H.; Kingma, R.L.; Kalk, K.H.; Dekker, N.; Egmond, M.R.; Dijkstra, B.W. Structural investigations of the active-site mutant Asn156Ala of outer membrane phospholipase A: Function of the Asn-His interaction in the catalytic triad (2001), Protein Sci., 10, 1962-1969.
[Moawad 2005] Moawad, T.I.; Hoffman, D.R.; Zalat, S. Isolation, cloning and characterization of Polistes dominulus venom phospholipase A1 and its isoforms (2005), Acta Biol. Hung., 56, 261-274.
[Piret 2005] Piret, J.; Schanck, A.; Delfosse, S.; Van Bambeke, F.; Kishore, B.K.; Tulkens, P.M.; Mingeot-Leclercq, M.P. Modulation of the in vitro activity of lysosomal phospholipase A1 by membrane lipids (2005), Chem. Phys. Lipids, 133, 1-15.
[Noiriel 2004] Noiriel, A.; Benveniste, P.; Banas, A.; Stymne, S.; Bouvier-Nave, P. Expression in yeast of a novel phospholipase A1 cDNA from Arabidopsis thaliana (2004), Eur. J. Biochem., 271, 3752-3764.
[Vargas-Villarreal 2005] Vargas-Villarreal, J.; Mata-Cardenas, B.D.; Palacios-Corona, R.; Gonzalez-Salazar, F.; Cortes-Gutierrez, E.I.; Martinez-Rodriguez, H.G.; Said-Fernandez, S. Trichomonas vaginalis: identification of soluble and membrane-associated phospholipase A1 and A2 activities with direct and indirect hemolytic effects (2005), J. Parasitol., 91, 5-11.
[Douard 2004] Douard, V.; Gassama-Diagne, A.; Hermier, D.; Blesbois, E. Activity of phospholipases A and lysophospholipase in turkey semen and oviducal fluid (2004), Poult. Sci., 83, 1385-1393.
[Nassogne 2004] Nassogne, M.C.; Lizarraga, C.; N'Kuli, F.; Van Bambeke, F.; Van Binst, R.; Wallemacq, P.; Tulkens, P.M.; Mingeot-Leclercq, M.P.; Levade, T.; Courtoy, P.J. Cocaine induces a mixed lysosomal lipidosis in cultured fibroblasts, by inactivation of acid sphingomyelinase and inhibition of phospholipase A1 (2004), Toxicol. Appl. Pharmacol., 194, 101-110.
[Richmond 2007] Richmond, G.S.; Smith, T.K. The role and characterization of phospholipase A1 in mediating lysophosphatidylcholine synthesis in Trypanosoma brucei (2007), Biochem. J., 405, 319-329.
[Chen 2007] Chen, S.; Subbaiah, P.V. Phospholipid and fatty acid specificity of endothelial lipase: Potential role of the enzyme in the delivery of docosahexaenoic acid (DHA) to tissues (2007), Biochim. Biophys. Acta, 1771, 1319-1328.
[Aoki 2007] Aoki, J.; Inoue, A.; Makide, K.; Saiki, N.; Arai, H. Structure and function of extracellular phospholipase A1 belonging to the pancreatic lipase gene family (2007), Biochimie, 89, 197-204.
[Kim 2007] Kim, I.; Garcia, H.S.; Hill, C.G. Phospholipase A1-catalyzed synthesis of phospholipids enriched in n-3 polyunsaturated fatty acid residues (2007), Enzyme Microb. Technol., 40, 1130-1135.
[Lilbaek 2007] Lilbaek, H.M.; Fatum, T.M.; Ipsen, R.; Soerensen, N.K. Modification of milk and whey surface properties by enzymatic hydrolysis of milk phospholipids (2007), J. Agric. Food Chem., 55, 2970-2978.
[Vargas-Villarreal 2007] Vargas-Villarreal, J.; Escobedo-Guajardo, B.L.; Mata-Cardenas, B.D.; Palacios-Corona, R.; Cortes-Gutierrez, E.; Morales-Vallarta, M.; Sampayo-Reyes, A.; Said-Fernandez, S. Activity of intracellular phospholipase A1 and A2 in Giardia lamblia (2007), J. Parasitol., 93, 979-984.
[Belaunzaran 2007] Belaunzaran, M.L.; Wainszelbaum, M.J.; Lammel, E.M.; Gimenez, G.; Aloise, M.M.; Florin-Christensen, J.; Isola, E.L. Phospholipase A1 from Trypanosoma cruzi infective stages generates lipid messengers that activate host cell protein kinase C (2007), Parasitology, 134, 491-502.
[Santos 2007] Santos, L.D.; Santos, K.S.; de Souza, B.M.; Arcuri, H.A.; Cunha-Neto, E.; Castro, F.M.; Kalil, J.E.; Palma, M.S. Purification, sequencing and structural characterization of the phospholipase A1 from the venom of the social wasp Polybia paulista (Hymenoptera, Vespidae) (2007), Toxicon, 50, 923-937.
[Chou 2008] Chou, C.C.; Hou, M.H. Crystallization and preliminary X-ray diffraction analysis of phospholipase A1 isolated from hornet (Vespa basalis) venom (2008), Acta Crystallogr. Sect. F, 64, 1118-1120.
[Qiu 2009] Qiu, G.; Hill, J.S. Endothelial lipase promotes apolipoprotein AI-mediated cholesterol efflux in THP-1 macrophages (2009), Arterioscler. Thromb. Vasc. Biol., 29, 84-91.
[Shiu 2008] Shiu, S.W.; Tan, K.C.; Huang, Y.; Wong, Y. Type 2 diabetes mellitus and endothelial lipase (2008), Atherosclerosis, 198, 441-447.
[Eydoux 2008] Eydoux, C.; Spinelli, S.; Davis, T.L.; Walker, J.R.; Seitova, A.; Dhe-Paganon, S.; De Caro, A.; Cambillau, C.; Carriere, F. Structure of human pancreatic lipase-related protein 2 with the lid in an open conformation (2008), Biochemistry, 47, 9553-9564.
[Badellino 2008] Badellino, K.O.; Wolfe, M.L.; Reilly, M.P.; Rader, D.J. Endothelial lipase is increased in vivo by inflammation in humans (2008), Circulation, 117, 678-685.
[Fu 2008] Fu, J.; Huang, H.; Meng, K.; Yuan, T.; Yao, B.; Shi, Y.; Ouyang, P. A novel cold-adapted phospholipase A1 from Serratia sp. xjF1: Gene cloning, expression and characterization (2008), Enzyme Microb. Technol., 42, 187-194.
[Hiratsuka 2008] Hiratsuka, S.; Kitagawa, T.; Yamagishi, K.; Wada, S. Phospholipase A1 activity of crude enzyme extracted from the ovaries of skipjack tuna (2008), Fish. Sci., 74, 146-152.
[Keller 2008] Keller, P.M.; Rust, T.; Murphy, D.J.; Matico, R.; Trill, J.J.; Krawiec, J.A.; Jurewicz, A.; Jaye, M.; Harpel, M.; Thrall, S.; Schwartz, B. A high-throughput screen for endothelial lipase using HDL as substrate (2008), J. Biomol. Screen., 13, 468-475.
[Nishihara 2008] Nishihara, M.; Kamata, M.; Koyama, T.; Yazawa, K. New phospholipase A1-producing bacteria from a marine fish (2008), Mar. Biotechnol., 10, 382-387.
[Foell 2008] Foell, J.L.; Hesse, M.; Volkmer, I.; Schmiedel, B.J.; Neumann, I.; Staege, M.S. Membrane-associated phospholipase A1 beta (LIPI) is an ewing tumour-associated cancer/testis antigen (2008), Pediatr. Blood Cancer, 51, 228-234.
[Seo 2008] Seo, Y.S.; Kim, E.Y.; Mang, H.G.; Kim, W.T. Heterologous expression, and biochemical and cellular characterization of CaPLA1 encoding a hot pepper phospholipase A1 homolog (2008), Plant J., 53, 895-908.
[Mawatari 2009] Mawatari, S.; Yunoki, K.; Sugiyama, M.; Fujino, T. Simultaneous preparation of purified plasmalogens and sphingomyelin in human erythrocytes with phospholipase A1 from Aspergillus orizae (2009), Biosci. Biotechnol. Biochem., 73, 2621-2625.
[Seismann 2010] Seismann, H.; Blank, S.; Cifuentes, L.; Braren, I.; Bredehorst, R.; Grunwald, T.; Ollert, M.; Spillner, E. Recombinant phospholipase A1 (Ves v 1) from yellow jacket venom for improved diagnosis of hymenoptera venom hypersensitivity (2010), Clin. Mol. Allergy, 8, 7-7.
[Morikawa 2009] Morikawa, R.K.; Aoki, J.; Kano, F.; Murata, M.; Yamamoto, A.; Tsujimoto, M.; Arai, H. Intracellular phospholipase A1gamma (iPLA1gamma) is a novel factor involved in coat protein complex I- and Rab6-independent retrograde transport between the endoplasmic reticulum and the Golgi complex (2009), J. Biol. Chem., 284, 26620-26630.
[Uyama 2009] Uyama, T.; Morishita, J.; Jin, X.H.; Okamoto, Y.; Tsuboi, K.; Ueda, N. The tumor suppressor gene H-Rev107 functions as a novel Ca2+-independent cytosolic phospholipase A1/2 of the thiol hydrolase type (2009), J. Lipid Res., 50, 685-693.
[Housley 2011] Housley, N.A.; Winkler, H.H.; Audia, J.P. The Rickettsia prowazekii ExoU homologue possesses phospholipase A1 (PLA1), PLA2, and Lyso-PLA2 activities and can function in the absence of any eukaryotic cofactors in vitro (2011), J. Bacteriol., 193, 4634-4642.
[Bolen 2011] Bolen, A.L.; Naren, A.P.; Yarlagadda, S.; Beranova-Giorgianni, S.; Chen, L.; Norman, D.; Baker, D.L.; Rowland, M.M.; Best, M.D.; Sano, T.; Tsukahara, T.; Liliom, K.; Igarashi, Y.; Tigyi, G. The phospholipase A1 activity of lysophospholipase A-I links platelet activation to LPA production during blood coagulation (2011), J. Lipid Res., 52, 958-970.
[Imae 2010] Imae, R.; Inoue, T.; Kimura, M.; Kanamori, T.; Tomioka, N.H.; Kage-Nakadai, E.; Mitani, S.; Arai, H. Intracellular phospholipase A1 and acyltransferase, which are involved in Caenorhabditis elegans stem cell divisions, determine the sn-1 fatty acyl chain of phosphatidylinositol (2010), Mol. Biol. Cell, 21, 3114-3124.
[Hesse 2012] Hesse, M.; Willscher, E.; Schmiedel, B.J.; Posch, S.; Golbik, R.P.; Staege, M.S. Sequence and expression of the chicken membrane-associated phospholipases A1 alpha (LIPH) and beta (LIPI) (2012), Mol. Biol. Rep., 39, 761-769.
[Borodina 2011] Borodina, I.; Jensen, B.M.; Wagner, T.; Hachem, M.A.; S?ndergaard, I.; Poulsen, L.K. Expression of enzymatically inactive wasp venom phospholipase A1 in Pichia pastoris (2011), PLoS ONE, 6, e21267.
[Aloulou 2014] Aloulou, A.; Frikha, F.; Noiriel, A.; Bou Ali, M.; Abousalham, A. Kinetic and structural characterization of triacylglycerol lipases possessing phospholipase A1 activity (2014), Biochim. Biophys. Acta, 1841, 581-587.
[Sugimori 2012] Sugimori, D.; Kano, K.; Matsumoto, Y. Purification, characterization, molecular cloning and extracellular production of a phospholipase A1 from Streptomyces albidoflavus NA297 (2012), FEBS open bio, 2, 318-327.
[Zhao 2014] Zhao, T.; No, d.a..S.; Kim, B.H.; Garcia, H.S.; Kim, Y.; Kim, I.H. Immobilized phospholipase A1-catalyzed modification of phosphatidylcholine with n-3 polyunsaturated fatty acid (2014), Food Chem., 157, 132-140.
[Baba 2014] Baba, T.; Kashiwagi, Y.; Arimitsu, N.; Kogure, T.; Edo, A.; Maruyama, T.; Nakao, K.; Nakanishi, H.; Kinoshita, M.; Frohman, M.A.; Yamamoto, A.; Tani, K. Phosphatidic acid (PA)-preferring phospholipase A1 regulates mitochondrial dynamics (2014), J. Biol. Chem., 289, 11497-11511.
[Kunduri 2014] Kunduri, G.; Yuan, C.; Parthibane, V.; Nyswaner, K.; Kanwar, R.; Nagashima, K.; Britt, S.; Mehta, N.; Kotu, V.; Porterfield, M.; Tiemeyer, M.; Dolph, P.; Acharya, U.; Acharya, J. Phosphatidic acid phospholipase A1 mediates ER-Golgi transit of a family of G protein-coupled receptors (2014), J. Cell Biol., 206, 79-96.
[Murayama 2013] Murayama, K.; Kano, K.; Matsumoto, Y.; Sugimori, D. Crystal structure of phospholipase A1 from Streptomyces albidoflavus NA297 (2013), J. Struct. Biol., 182, 192-196.
[Belaunzaran 2013] Belaunzaran, M.L.; Wilkowsky, S.E.; Lammel, E.M.; Gimenez, G.; Bott, E.; Barbieri, M.A.; de Isola, E.L. Phospholipase A1: a novel virulence factor in Trypanosoma cruzi (2013), Mol. Biochem. Parasitol., 187, 77-86.
[Gaspar 2014] Gaspar, A.H.; Machner, M.P. VipD is a Rab5-activated phospholipase A1 that protects Legionella pneumophila from endosomal fusion (2014), Proc. Natl. Acad. Sci. USA, 111, 4560-4565.
[Sukprasert 2013] Sukprasert, S.; Rungsa, P.; Uawonggul, N.; Incamnoi, P.; Thammasirirak, S.; Daduang, J.; Daduang, S. Purification and structural characterisation of phospholipase A1 (Vespapase, Ves a 1) from Thai banded tiger wasp (Vespa affinis) venom (2013), Toxicon, 61, 151-164.
[Iida 2015] Iida, Y.; Sunami, E.; Yamashita, H.; Hiyoshi, M.; Ishihara, S.; Yamaguchi, H.; Inoue, A.; Makide, K.; Tsuno, N.H.; Aoki, J.; Kitayama, J.; Watanabe, T. Phosphatidylserine-specific phospholipase A1 (PS-PLA1) expression in colorectal cancer correlates with tumor invasion and hematogenous metastasis (2015), Anticancer Res., 35, 1459-1464 .
[Kerrinnes 2015] Kerrinnes, T.; Young, B.M.; Leon, C.; Roux, C.M.; Tran, L.; Atluri, V.L.; Winter, M.G.; Tsolis, R.M. Phospholipase A1 modulates the cell envelope phospholipid content of Brucella melitensis, contributing to polymyxin resistance and pathogenicity (2015), Antimicrob. Agents Chemother., 59, 6717-6724 .
[Beig-Mohammadi 2018] Beig-Mohammadi, Z.; Hamidi-Esfahani, Z.; Sahari, M.; Khosravi-Darani, K. Purification and characterization of extracellular phospholipase A1 from Trichoderma atroviride sp. ZB-ZH292 (2018), Biocatal. Agricult. Biotechnol., 13, 176-181 .
[Goni 2018] Goni, M.; Pacheco, C.; Constenla, D.; Carelli, A. Solvent-free enzymatic hydrolysis of non-polar lipids in crude sunflower lecithin using phospholipase A1 (Lecitase Ultra) (2018), Biocatal. Biotransform., 36, 341-351 .
[Urafuji 2016] Urafuji, K.; Arioka, M. Yor022c protein is a phospholipase A1 that localizes to themitochondrial matrix (2016), Biochem. Biophys. Res. Commun., 480, 302-308 .
[Hama 2015] Hama, S.; Onodera, K.; Yoshida, A.; Noda, H.; Kondo, A. Improved production of phospholipase A1 by recombinant Aspergillus oryzae through immobilization to control the fungal morphology under nutrient-limited conditions (2015), Biochem. Eng. J., 96, 1-6 .
[Morisada 2018] Morisada, S.; Nishida, I.; Kawamukai, M.; Horiuchi, H.; Fukuda, R. Suppression of respiratory growth defect of mutant deficient in mitochondrial phospholipase A1 by overexpression of genes involved in coenzyme Q synthesis in Saccharomyces cerevisiae (2018), Biosci. Biotechnol. Biochem., 82, 1633-1639 .
[Lim 2016] Lim, H.; Park, Y.; Jang, Y.; Choi, J.; Oh, J.; Park, J.; Song, J.; Kim, D. Cell-free synthesis of functional phospholipase A1 from Serratia sp. (2016), Biotechnol. Biofuels, 9, 159 .
[Lim 2015] Lim, C.; Kim, B.; Kim, I.; Lee, M. Modeling and optimization of phospholipase A1-catalyzed hydrolysis of phosphatidylcholine using response surface methodology for lysophosphatidylcholine production (2015), Biotechnol. Prog., 31, 35-41 .
[Bang 2016] Bang, H.J.; Kim, I.H.; Kim, B.H. Phospholipase A1-catalyzed hydrolysis of soy phosphatidylcholine to prepare L-alpha-glycerylphosphorylcholine in organic-aqueous media (2016), Food Chem., 190, 201-206 .
[Xin 2017] Xin, R.; Khan, F.I.; Zhao, Z.; Zhang, Z.; Yang, B.; Wang, Y. A comparative study on kinetics and substrate specificities of phospholipase A1 with Thermomyces lanuginosus lipase (2017), J. Colloid Interface Sci., 488, 149-154 .
[El Alaoui 2016] El Alaoui, M.; Soulere, L.; Noiriel, A.; Popowycz, F.; Khatib, A.; Queneau, Y.; Abousalham, A. A continuous spectrophotometric assay that distinguishes between phospholipase A1 and A2 activities (2016), J. Lipid Res., 57, 1589-1597 .
[Li 2016] Li, Z.; Liu, H.; Zhao, G.; Wang, P.; Wang, L.; Wu, H.; Fang, X.; Sun, X.; Wu, X.; Zheng, Z. Enhancing the performance of a phospholipase A1 for oil degumming by bio-imprinting and immobilization (2016), J. Mol. Catal. B, 123, 122-131 .
[Kaur 2017] Kaur, G.; Soni, S.; Tewari, R. Optimization of phospholipase A1 (PLA1) production from a soil isolate Bacillus subtilis subsp. inaquosorum RG1 via solid state fermentation (2017), J. Pure Appl. Microbiol., 11, 829-836 .
[Rungsa 2018] Rungsa, P.; Peigneur, S.; Daduang, S.; Tytgat, J. Purification and biochemical characterization of VesT1s, a novel phospholipase A1 isoform isolated from the venom of the greater banded wasp Vespa tropica (2018), Toxicon, 148, 74-84 .